Acp2 (MGI:MGI:87882)
Organism: Mus musculus
Type: Gene Ontology causal activity model

Annotated activities:
- Acp2 has acid phosphatase activity [mutant phenotype: PMID 9228031]
- Acp2 has acid phosphatase activity; occurs in peritoneal macrophage [direct assay: PMID 11168643]
- Acp2 acts causally upstream of or within skeletal system development [mutant phenotype: PMID 9228031]
- Acp2 acts causally upstream of or within lysosome organization [mutant phenotype: PMID 15604265]
Other statements:
- Acp2 (located in lysosome (part of peritoneal macrophage)) [direct assay: PMID 11168643]
- Acp2 (located in lysosome) [sequence orthology: GO_REF:0000008]